BXI1 (SGD:S000005249)
Organism: Saccharomyces cerevisiae S288C
Type: Gene Ontology causal activity model

Annotated activities:
- BXI1 acts in apoptotic process [PMID 21673967]
- BXI1 has no recorded molecular function [GO_REF:0000015]
- BXI1 acts in mitophagy [PMID 38465853]
- BXI1 acts in endoplasmic reticulum unfolded protein response [PMID 21673967]
- BXI1 acts in calcium-mediated signaling [PMID 21673967]
Other statements:
- BXI1 (located in endoplasmic reticulum) [PMID 21673967]
- BXI1 (located in fungal-type vacuole) [PMID 26928762]
- BXI1 (located in mitochondrion) [PMID 21673659]